MNXR130452: glycerol-3-phosphate 1-O-acyltransferase

Reaction: sn-glycerol 3-phosphate + Oleoyl-[acyl-carrier protein] = 1-(9Z-octadecenoyl)-sn-glycero-3-phosphate + acyl carrier protein
Not balanced or not checked.
Compounds:
- sn-glycerol 3-phosphate (MNXM66; chebi:57597), C3H7O6P, charge -2, SMILES O=P([O-])([O-])OC[C@H](O)CO
- Oleoyl-[acyl-carrier protein] (MNXM728704; sabiorkM:5442), C18H33OS*, charge 0, SMILES [*]SC(=O)CCCCCCCC=CCCCCCCCC
- 1-(9Z-octadecenoyl)-sn-glycero-3-phosphate (MNXM734215; chebi:74544), C21H39O7P, charge -2, SMILES CCCCCCCC/C=C\CCCCCCCC(=O)OC[C@@H](O)COP(=O)([O-])[O-]
- acyl carrier protein (named as in the source reaction)
EC numbers: 2.3.1.15 (glycerol-3-phosphate 1-O-acyltransferase)

The same reaction in each source database:
- SABIO-RK 11372: sn-Glycerol 3-phosphate + Oleoyl-[acyl-carrier protein] = Holo-[acyl-carrier protein] + 1-Oleoylglycerol 3-phosphate
